15-deoxy-delta(12,14)-prostaglandin J2
Danio rerio, Comparative Toxicogenomics Database, MeSH C097240

Effects on cell and tissue processes:
- [[chromic chloride results in increased abundance of Chromium] which affects lipid metabolic process] which results in decreased abundance of 15-deoxy-delta(12,14)-prostaglandin J2, in Embryo, Nonmammalian (PMID 36727205)
- [[Potassium Dichromate results in increased abundance of Chromium] which affects lipid metabolic process] which results in decreased abundance of 15-deoxy-delta(12,14)-prostaglandin J2, in Embryo, Nonmammalian (PMID 36727205)
